Text mining of the figure suggests these Homo sapiens genes: AKT1, BAX, RAB25, BCL2, AKT3, AKT2

Caption: Role of Rab25 in cancer. Activated Rab 25 and other growth factor receptors are located near the cell surface. Rab25 regulates receptor internalization, vesicle formation, and trafficking with specific cellular components. Rab25 also activates AKT, which increases cell proliferation and survival. Rab25 integration leads to down-regulation of BAX and BAK to activate the Bcl2 pathway, which affects apoptosis and cell survival.
Paper: Integrin-mediated function of Rab GTPases in cancer progression. Dhatchayini Subramani, et al. Mol Cancer. 2010;9:312-312. PMC3003658, F2
Pathway figure: Role of Rab25 in cancer
